Possible Homo sapiens genes, matched automatically to the figure's text: CR1, IRF8, STAT6, IL4R, CD4, GATA3, IRF4, NRP1, CX3CR1, FCER1A
Possible Mus musculus genes, matched automatically to the figure's text: Irf8, Stat6, Cd4, Gata3, Irf4, Nrp1, Cx3cr1, Fcer1a

Caption: ( Left) Under homeostatic conditions, CX3CR1 + macrophages sample components of the gut lumen and transfer luminal antigens to IRF8 +CD103 + dendritic cells (DCs), which in turn promote the formation of antigen-specific induced regulatory T (iTreg) cells. iTreg cells expressing retinoid-related orphan receptor gamma t (RoR-γt) may regulate tolerance to dietary antigens by a range of mechanisms, including the suppression of mast cell activation. iTreg cells may also prevent the conversion of naïve CD4 + T cells to antigen-specific helper T 2 (TH2) cells. ( Right) Under food allergic conditions, CD11b +CD103 – DCs encounter allergens that are made more accessible by a permeable epithelial barrier. Allergen-presenting DCs drive the differentiation of naïve T cells into allergen-specific TH2 cells expressing the interleukin-4 receptor (IL-4R). iTreg cells also acquire a TH2 cell-like phenotype characterized by increased GATA3 and IRF4 expression and the release of IL-4 and IL-13. These ‘pathogenic’ Treg cells are unable to suppress mast cell activation through engagement of the OX40-OX40 ligand pathway. Binding of IgE to the high-affinity receptor for IgE (FcεRI) leads to uninhibited mast cell degranulation and IL-4 production.IRF8, interferon gamma regulatory factor 8; SCFA, short-chain fatty acid; TGFβ, transforming growth factor beta.
Paper: Antigen-specific Treg cells in immunological tolerance: implications for allergic diseases. Azza Abdel-Gadir, et al. F1000Res. 2018;7:38. PMC5765398, F2
Pathway figure: Mucosal tolerance in the gut and its breakdown in food allergy
